Mechanisms involving glycolysis contribute to the pathogenesis of PCOS
Glycolysis in polycystic ovary syndrome: pathogenesis and treatment. Liwei Xing, et al. J Ovarian Res. 2025;18(NA). PMC12751162, F3

Mechanisms involving glycolysis contribute to the pathogenesis of PCOS. In the pathogenesis of PCOS, glycolysis is involved in multiple processes. A: Downregulation of key glycolytic enzymes. A reduction in critical glycolytic enzymes, including HK1, PFKP, PFKM, and PKM, in the granulosa cells of patients with PCOS leads to decreased glycolytic rates and ATP production, resulting in impaired follicular development and reduced pregnancy rates. B: Oxidative stress and mitochondrial dysfunction. Excessive accumulation of ROS in the mitochondria of granulosa cells in patients with PCOS causes a decline in ATP levels, thereby damaging oocyte quality and lowering the success rate of IVF-ET. C: Regulation by epigenetic and noncoding RNAs. lncRNAs and miRNAs in patients with PCOS are associated with pathways such as glycolysis and gluconeogenesis. Notably, the differential expression of miR-143-3p and miR-155-5p may regulate the expression of key glycolytic enzymes, including HK2, PKM2, and LDHA, thereby modulating glycolysis in cultured granulosa cells. D: Crosstalk between glycolysis and signalling pathways. The interaction between glycolysis and various signalling pathways also influences the development of PCOS. In PCOS, dysregulation of the AMPK pathway and hyperactivation of the mTOR signalling pathway increase glycolytic activity, affecting follicular growth. TXNIP inhibits the IRS-1/PI3K signalling axis, leading to decreased expression of key glycolytic enzymes and contributing to PCOS pathogenesis. Additionally, in PCOS, miR-34a-5p suppresses glycolysis by targeting LDHA

Automatic matches of the figure's words to Homo sapiens gene names (unchecked): HK1, PFKP, PFKM, PKM, HK2, MTOR, LDHA, TXNIP, IRS1
